Relations of Homo sapiens FOXO6 in Comparative Toxicogenomics Database, through Pathway Commons
Gene-to-gene relations here were derived automatically, often by joining two papers through a shared chemical. They need not mean that one gene acts on the other.

FOXO6 has its expression controlled by NOG [PMID 27188386]; TGFB1 [PMID 30165855].
FOXO6 is affected by 17beta-estradiol [PMID 30165855]; Aflatoxin B2 alpha [PMID 30157460]; Lactic Acid [PMID 30851411]; N-methyl-4-phenylpyridinium [PMID 24810058]; aflatoxin B1 [PMID 30157460]; benzo[a]pyrene [PMID 30157460]; benzo[e]pyrene [PMID 30157460]; cyclosporin A [PMID 19159671]; dorsomorphin [PMID 27188386]; methapyrilene [PMID 30157460]; niclosamide [PMID 36318118]; phenylmercury acetate [PMID 26272509, 27188386]; trichostatin A [PMID 24935251]; valproic acid [PMID 23179753, 27188386].